MNXR170232: reaction in the MetaNetX namespace

Reaction: N(6)-methyl-L-lysyl-[protein] + S-adenosyl-L-methionine = N(6),N(6)-dimethyl-L-lysyl-[protein] + S-adenosyl-L-homocysteine
Not balanced or not checked.

The same reaction in each source database:
- Rhea 54196: N(6)-methyl-L-lysyl-[protein] + S-adenosyl-L-methionine = N(6),N(6)-dimethyl-L-lysyl-[protein] + S-adenosyl-L-homocysteine + H(+)
